Pathway figure: Radiotherapy and the cellular DNA damage response: current and future perspectives on head and neck cancer treatment
Paper: Radiotherapy and the cellular DNA damage response: current and future perspectives on head and neck cancer treatment. Maria Rita Fabbrizi, et al. Cancer Drug Resist. 2020;3(4):775-790. PMC8992550, F1
Candidate Homo sapiens genes, from OCR of the figure and alias matching: XRCC1, SSB, XRCC4, RAD51, BRCA1, RAD52

Caption: The cellular response to radiation-induced DNA damage. Ionising radiation can generate a variety of DNA lesions, but where oxidative DNA base damage, abasic sites, and single-strand breaks (SSBs) predominate. The base excision repair (BER) pathway involves recognition of the damaged base by a damage-specific DNA glycosylase (DG) and incision of the abasic site by APE1. Following SSB generation and binding by poly(ADP-ribose) polymerase-1 (PARP-1), deoxyribosephosphate (dRP) removal and gap filling is conducted by Pol β prior to ligation by XRCC1-Lig IIIα. DNA double strand breaks (DSBs) are repaired by either non-homologous end-joining (NHEJ) in G0/G1 or by homologous recombination (HR) in S/G2 phase of the cell cycle. In NHEJ, two general pathways exist, c-NHEJ and a-NHEJ. c-NHEJ utilises Ku70/80 to bind the DNA ends, followed by DNA-Pkcs and XRCC4-Lig IV to promote DNA ligation. On the other hand, a-NHEJ involves DSB end-resection by the MRE11/RAD50/NBS1 (MRN)-C-terminal binding protein-interacting protein (CtIP) complex, PARP-1 binding to the DSB ends, and subsequent repair by XRCC1-Lig IIIα (or Lig I). During HR, DNA end-resection by the MRN complex promotes replication protein A (RPA) and RAD51 binding to the single stranded DNA overhangs in the company of BRCA1. This promotes strand invasion into the sister chromatid through a BRCA2-dependent process and subsequent DNA synthesis in the presence of RAD52/RAD54, followed by formation and resolving of Holliday junctions, completing the DSB repair process. Of note is that complex DNA damage (CDD) can consist of several different DNA lesions in close proximity and therefore is likely to utilise both BER and NHEJ/HR for repair
